Reactions and enzymes of one metabolic pathway
1. sulfur(0) + glutathione = S-sulfanylglutathione
   enzyme: no enzyme assigned
   note: natural substrates
   ids: MetaCyc SULFUR-DIOXYGENASE-RXN
2. S-sulfanylglutathione + O2 = S-sulfinatoglutathione + H+
   enzyme: no enzyme assigned; persulfide dioxygenase (EC 1.13.11.18) [Homo sapiens ETHE1; Mus musculus Ethe1; Arabidopsis thaliana GLY3]
   note: natural substrates
   ids: MetaCyc FESGSHTHIO-RXN; BRENDA BR49514
3. S-sulfinatoglutathione + H2O = glutathione + sulfite + H+
   enzyme:  (EC SPONTANEOUS); persulfide dioxygenase (EC 1.13.11.18) [Homo sapiens ETHE1; Mus musculus Ethe1; Arabidopsis thaliana GLY3]
   note: natural substrates
   ids: MetaCyc RXN-16574; BRENDA BR49515
Gene names in square brackets are Swiss-Prot proteins with that EC number.

Pathway: sulfur oxidation I (aerobic) (MetaCyc pathway; reactions matched in BKMS-react)